Reactions and enzymes of one metabolic pathway
- cysteinylglycine-S-conjugate dipeptidase (EC 3.4.13.23) [Homo sapiens LAP3; Mus musculus Lap3]: S-(1-hydroxy-3-methylhexan-3-yl)-L-cysteinylglycine + H2O = S-(1-hydroxy-3-methylhexan-3-yl)-L-cysteine + glycine
   note: natural substrates
   ids: MetaCyc RXN-19543; BRENDA BS450571
- cysteine-S-conjugate beta-lyase (EC 4.4.1.13) [Homo sapiens KYAT1, KYAT3; Mus musculus Kyat1, Kyat3; Saccharomyces cerevisiae S288C IRC7, STR3; Escherichia coli K-12 malY, metC; Arabidopsis thaliana At3g57050; Bacillus subtilis subsp. subtilis str. 168 patB, metC]: S-(6-hydroxy-4-methylhexan-4-yl)-L-cysteine + H2O = 3-methyl-3-sulfanylhexan-1-ol + pyruvate + ammonium
   note: natural substrates
   ids: MetaCyc RXN-19544
- no enzyme assigned: S-(6-hydroxy-4-methylhexan-4-yl)-L-cysteinylglycine + H+ = S-(6-hydroxy-4-methylhexan-4-yl)-L-cysteinylglycine + H+
   note: natural substrates
   ids: MetaCyc RXN-22550
Gene names in square brackets are Swiss-Prot proteins with that EC number.

Pathway: S-(6-hydroxy-4-methylhexan-4-yl)-L-cysteinylglycine degradation (MetaCyc pathway; reactions matched in BKMS-react)